Stress Response

ModelSEED model template for Gram-positive bacteria, version 7. Each reaction is followed by the functional roles that bring it into a model.

H2O + NG,NG-Dimethyl-L-arginine => Citrulline + (CH3)2NH (rxn01819; conditional)
  requires: NG,NG-dimethylarginine dimethylaminohydrolase 1 (EC 3.5.3.18)
H2O + D-O-Phosphoserine => Phosphate + D-Serine (rxn02046; conditional)
  requires: Phosphoserine phosphatase rsbX (EC 3.1.3.3)
NADH + 2 O2 + 2 NO => NAD + H+ + 2 Nitrate (rxn03990; conditional)
  requires: Flavohemoprotein (Hemoglobin-like protein) (Flavohemoglobin) (Nitric oxide dioxygenase) (EC 1.14.12.17) OR Flavohemoglobin / Nitric oxide dioxygenase (EC 1.14.12.17) OR nitric oxide dioxygenase (EC 1.14.12.17)
NADPH + 2 O2 + 2 NO => NADP + H+ + 2 Nitrate (rxn03991; conditional)
  requires: Flavohemoprotein (Hemoglobin-like protein) (Flavohemoglobin) (Nitric oxide dioxygenase) (EC 1.14.12.17) OR Flavohemoglobin / Nitric oxide dioxygenase (EC 1.14.12.17) OR nitric oxide dioxygenase (EC 1.14.12.17)
H2O + 1-dodecanoyl-sn-glycerol 3-phosphate <=> H+ + Glycerol-3-phosphate + ddca (rxn08796; conditional)
  requires: Lysophospholipase (EC 3.1.1.5) OR Lysophospholipase L2 (EC 3.1.1.5)
H2O + 1-tetradecanoyl-sn-glycerol 3-phosphate <=> H+ + Glycerol-3-phosphate + Myristic acid (rxn08797; conditional)
  requires: Lysophospholipase (EC 3.1.1.5) OR Lysophospholipase L2 (EC 3.1.1.5)
H2O + 1-tetradec-7-enoyl-sn-glycerol 3-phosphate => 2 H+ + Glycerol-3-phosphate + tetradecenoate (rxn08798; conditional)
  requires: Lysophospholipase (EC 3.1.1.5) OR Lysophospholipase L2 (EC 3.1.1.5)
H2O + 1-hexadecanoyl-sn-glycerol 3-phosphate <=> 2 H+ + Glycerol-3-phosphate + Palmitate (rxn08799; conditional)
  requires: Lysophospholipase (EC 3.1.1.5) OR Lysophospholipase L2 (EC 3.1.1.5)
H2O + 1-hexadec-9-enoyl-sn-glycerol 3-phosphate <=> 2 H+ + Glycerol-3-phosphate + hexadecenoate (rxn08800; conditional)
  requires: Lysophospholipase (EC 3.1.1.5) OR Lysophospholipase L2 (EC 3.1.1.5)
H2O + 1-octadecanoyl-sn-glycerol 3-phosphate <=> H+ + Glycerol-3-phosphate + ocdca (rxn08801; conditional)
  requires: Lysophospholipase (EC 3.1.1.5) OR Lysophospholipase L2 (EC 3.1.1.5)
H2O + 1-octadec-11-enoyl-sn-glycerol 3-phosphate <=> 2 H+ + Glycerol-3-phosphate + octadecenoate (rxn08802; conditional)
  requires: Lysophospholipase (EC 3.1.1.5) OR Lysophospholipase L2 (EC 3.1.1.5)
H2O + 1-Acyl-sn-glycero-3-phosphoethanolamine dodecanoyl <=> H+ + Glycerophosphoethanolamine + ddca (rxn08803; conditional)
  requires: Lysophospholipase (EC 3.1.1.5) OR Lysophospholipase L2 (EC 3.1.1.5)
H2O + 1-Acyl-sn-glycero-3-phosphoethanolamine tetradecanoyl <=> H+ + Glycerophosphoethanolamine + Myristic acid (rxn08804; conditional)
  requires: Lysophospholipase (EC 3.1.1.5) OR Lysophospholipase L2 (EC 3.1.1.5)
H2O + 1-Acyl-sn-glycero-3-phosphoethanolamine tetradec-7-enoyl <=> H+ + Glycerophosphoethanolamine + tetradecenoate (rxn08805; conditional)
  requires: Lysophospholipase (EC 3.1.1.5) OR Lysophospholipase L2 (EC 3.1.1.5)
H2O + 1-Acyl-sn-glycero-3-phosphoethanolamine hexadecanoyl <=> H+ + Palmitate + Glycerophosphoethanolamine (rxn08806; conditional)
  requires: Lysophospholipase (EC 3.1.1.5) OR Lysophospholipase L2 (EC 3.1.1.5)
H2O + 1-Acyl-sn-glycero-3-phosphoethanolamine hexadec-9-enoyl <=> H+ + Glycerophosphoethanolamine + hexadecenoate (rxn08807; conditional)
  requires: Lysophospholipase (EC 3.1.1.5) OR Lysophospholipase L2 (EC 3.1.1.5)
H2O + H+ + L-2-Lysophosphatidylethanolamine => Glycerophosphoethanolamine + ocdca (rxn08808; conditional)
  requires: Lysophospholipase (EC 3.1.1.5) OR Lysophospholipase L2 (EC 3.1.1.5)
H2O + L-2-Lysophosphatidylethanolamine <=> H+ + Glycerophosphoethanolamine + octadecenoate (rxn08809; conditional)
  requires: Lysophospholipase (EC 3.1.1.5) OR Lysophospholipase L2 (EC 3.1.1.5)
H2O + 1-Acyl-sn-glycero-3-phosphoglycerol dodecanoyl <=> H+ + ddca + Glycerophosphoglycerol (rxn08810; conditional)
  requires: Lysophospholipase (EC 3.1.1.5) OR Lysophospholipase L2 (EC 3.1.1.5)
H2O + 1-Acyl-sn-glycero-3-phosphoglycerol tetradecanoyl <=> H+ + Glycerophosphoglycerol + Myristic acid (rxn08811; conditional)
  requires: Lysophospholipase (EC 3.1.1.5) OR Lysophospholipase L2 (EC 3.1.1.5)
H2O + 1-Acyl-sn-glycero-3-phosphoglycerol tetradec-7-enoyl <=> H+ + Glycerophosphoglycerol + tetradecenoate (rxn08812; conditional)
  requires: Lysophospholipase (EC 3.1.1.5) OR Lysophospholipase L2 (EC 3.1.1.5)
H2O + 1-Acyl-sn-glycero-3-phosphoglycerol hexadecanoyl <=> H+ + Palmitate + Glycerophosphoglycerol (rxn08813; conditional)
  requires: Lysophospholipase (EC 3.1.1.5) OR Lysophospholipase L2 (EC 3.1.1.5)
H2O + 1-Acyl-sn-glycero-3-phosphoglycerol hexadec-9-enoyl <=> H+ + Glycerophosphoglycerol + hexadecenoate (rxn08814; conditional)
  requires: Lysophospholipase (EC 3.1.1.5) OR Lysophospholipase L2 (EC 3.1.1.5)
H2O + 1-Acyl-sn-glycero-3-phosphoglycerol octadecanoyl <=> H+ + ocdca + Glycerophosphoglycerol (rxn08815; conditional)
  requires: Lysophospholipase (EC 3.1.1.5) OR Lysophospholipase L2 (EC 3.1.1.5)
H2O + 1-Acyl-sn-glycero-3-phosphoglycerol octadec-11-enoyl <=> H+ + Glycerophosphoglycerol + octadecenoate (rxn08816; conditional)
  requires: Lysophospholipase (EC 3.1.1.5) OR Lysophospholipase L2 (EC 3.1.1.5)
H2O + 2-dodecanoyl-sn-glycerol 3-phosphate <=> 2 H+ + Glycerol-3-phosphate + ddca (rxn08817; conditional)
  requires: Lysophospholipase (EC 3.1.1.5) OR Lysophospholipase L2 (EC 3.1.1.5)
H2O + 2-tetradecanoyl-sn-glycerol 3-phosphate <=> 2 H+ + Glycerol-3-phosphate + Myristic acid (rxn08818; conditional)
  requires: Lysophospholipase (EC 3.1.1.5) OR Lysophospholipase L2 (EC 3.1.1.5)
H2O + 2-tetradec-7-enoyl-sn-glycerol 3-phosphate => 2 H+ + Glycerol-3-phosphate + tetradecenoate (rxn08819; conditional)
  requires: Lysophospholipase (EC 3.1.1.5) OR Lysophospholipase L2 (EC 3.1.1.5)
H2O + 2-hexadecanoyl-sn-glycerol 3-phosphate <=> 2 H+ + Glycerol-3-phosphate + Palmitate (rxn08820; conditional)
  requires: Lysophospholipase (EC 3.1.1.5) OR Lysophospholipase L2 (EC 3.1.1.5)
H2O + 2-hexadec-9-enoyl-sn-glycerol 3-phosphate <=> 2 H+ + Glycerol-3-phosphate + hexadecenoate (rxn08821; conditional)
  requires: Lysophospholipase (EC 3.1.1.5) OR Lysophospholipase L2 (EC 3.1.1.5)
H2O + 2-octadecanoyl-sn-glycerol 3-phosphate <=> 2 H+ + Glycerol-3-phosphate + ocdca (rxn08822; conditional)
  requires: Lysophospholipase (EC 3.1.1.5) OR Lysophospholipase L2 (EC 3.1.1.5)
H2O + 2-octadec-11-enoyl-sn-glycerol 3-phosphate <=> 2 H+ + Glycerol-3-phosphate + octadecenoate (rxn08823; conditional)
  requires: Lysophospholipase (EC 3.1.1.5) OR Lysophospholipase L2 (EC 3.1.1.5)
H2O + 2-Acyl-sn-glycero-3-phosphoethanolamine dodecanoyl <=> H+ + Glycerophosphoethanolamine + ddca (rxn08838; conditional)
  requires: Lysophospholipase (EC 3.1.1.5) OR Lysophospholipase L2 (EC 3.1.1.5)
H2O + 2-Acyl-sn-glycero-3-phosphoethanolamine tetradecanoyl <=> H+ + Glycerophosphoethanolamine + Myristic acid (rxn08839; conditional)
  requires: Lysophospholipase (EC 3.1.1.5) OR Lysophospholipase L2 (EC 3.1.1.5)
H2O + 2-Acyl-sn-glycero-3-phosphoethanolamine tetradec-7-enoyl => H+ + Glycerophosphoethanolamine + tetradecenoate (rxn08840; conditional)
  requires: Lysophospholipase (EC 3.1.1.5) OR Lysophospholipase L2 (EC 3.1.1.5)
H2O + 2-Acyl-sn-glycero-3-phosphoethanolamine (n-C16:0) <=> H+ + Palmitate + Glycerophosphoethanolamine (rxn08841; conditional)
  requires: Lysophospholipase (EC 3.1.1.5) OR Lysophospholipase L2 (EC 3.1.1.5)
H2O + 2-Acyl-sn-glycero-3-phosphoethanolamine hexadec-9-enoyl <=> H+ + Glycerophosphoethanolamine + hexadecenoate (rxn08842; conditional)
  requires: Lysophospholipase (EC 3.1.1.5) OR Lysophospholipase L2 (EC 3.1.1.5)
H2O + 2-Acyl-sn-glycero-3-phosphoethanolamine (n-C18:0) <=> H+ + Glycerophosphoethanolamine + ocdca (rxn08843; conditional)
  requires: Lysophospholipase (EC 3.1.1.5) OR Lysophospholipase L2 (EC 3.1.1.5)
H2O + 2-Acyl-sn-glycero-3-phosphoethanolamine octadec-11-enoyl <=> H+ + Glycerophosphoethanolamine + octadecenoate (rxn08844; conditional)
  requires: Lysophospholipase (EC 3.1.1.5) OR Lysophospholipase L2 (EC 3.1.1.5)
H2O + 2-Acyl-sn-glycero-3-phosphoglycerol dodecanoyl <=> H+ + ddca + Glycerophosphoglycerol (rxn08845; conditional)
  requires: Lysophospholipase (EC 3.1.1.5) OR Lysophospholipase L2 (EC 3.1.1.5)
H2O + 2-Acyl-sn-glycero-3-phosphoglycerol tetradecanoyl <=> H+ + Glycerophosphoglycerol + Myristic acid (rxn08846; conditional)
  requires: Lysophospholipase (EC 3.1.1.5) OR Lysophospholipase L2 (EC 3.1.1.5)
H2O + 2-Acyl-sn-glycero-3-phosphoglycerol tetradec-7-enoyl => H+ + Glycerophosphoglycerol + tetradecenoate (rxn08847; conditional)
  requires: Lysophospholipase (EC 3.1.1.5) OR Lysophospholipase L2 (EC 3.1.1.5)
H2O + 2-Acyl-sn-glycero-3-phosphoglycerol hexadecanoyl <=> H+ + Palmitate + Glycerophosphoglycerol (rxn08848; conditional)
  requires: Lysophospholipase (EC 3.1.1.5) OR Lysophospholipase L2 (EC 3.1.1.5)
H2O + 2-Acyl-sn-glycero-3-phosphoglycerol hexadec-9-enoyl <=> H+ + Glycerophosphoglycerol + hexadecenoate (rxn08849; conditional)
  requires: Lysophospholipase (EC 3.1.1.5) OR Lysophospholipase L2 (EC 3.1.1.5)
H2O + 2-Acyl-sn-glycero-3-phosphoglycerol octadecanoyl <=> H+ + ocdca + Glycerophosphoglycerol (rxn08850; conditional)
  requires: Lysophospholipase (EC 3.1.1.5) OR Lysophospholipase L2 (EC 3.1.1.5)
H2O + 2-Acyl-sn-glycero-3-phosphoglycerol octadec-11-enoyl <=> H+ + Glycerophosphoglycerol + octadecenoate (rxn08851; conditional)
  requires: Lysophospholipase (EC 3.1.1.5) OR Lysophospholipase L2 (EC 3.1.1.5)
H2O [cytosol] + ATP [cytosol] + Heme [extracellular] => ADP [cytosol] + Phosphate [cytosol] + Heme [cytosol] + H+ [cytosol] (rxn05148; conditional)
  requires: (Heme ABC type transporter HtsABC, permease protein HtsC AND Heme ABC type transporter HtsABC, heme-binding protein AND Heme ABC type transporter HtsABC, permease protein HtsB) OR (ABC transporter involved in cytochrome c biogenesis, ATPase component CcmA AND Cytochrome c-type biogenesis protein CcmD, interacts with CcmCE AND ABC transporter involved in cytochrome c biogenesis, CcmB subunit) OR Predicted transporter accosiated with cytochrome c biogenesis OR Cytochrome c-type biogenesis protein CcmC, putative heme lyase for CcmE OR Hypothetical protein distantly related to putative heme lyase CcmC
H2O [cytosol] + ATP [cytosol] + Choline [extracellular] => ADP [cytosol] + Phosphate [cytosol] + H+ [cytosol] + Choline [cytosol] (rxn05159; conditional)
  requires: Glycine betaine/carnitine/choline ABC transporter, permease protein AND Osmotically activated L-carnitine/choline ABC transporter, substrate-binding protein OpuCC AND Choline transporter, permease protein AND Osmotically activated L-carnitine/choline ABC transporter, ATP-binding protein OpuCA AND Osmotically activated L-carnitine/choline ABC transporter, permease protein OpuCB AND Choline ABC transport system, permease protein OpuBB AND Choline ABC transport system, permease protein OpuBD AND Osmotically activated L-carnitine/choline ABC transporter, permease protein OpuCD AND Choline ABC transport system, choline-binding protein OpuBC AND Choline binding ABC transporter protein ChoX AND Choline ABC transporter, substrate-binding protein AND Choline ABC transporter ATP-binding protein AND Choline ABC transporter permease protein AND Choline ABC transport system, ATP-binding protein OpuBA
H2O [cytosol] + ATP [cytosol] + Carnitine [extracellular] => ADP [cytosol] + Phosphate [cytosol] + H+ [cytosol] + Carnitine [cytosol] (rxn05180; conditional)
  requires: (Osmotically activated L-carnitine/choline ABC transporter, substrate-binding protein OpuCC AND Osmotically activated L-carnitine/choline ABC transporter, ATP-binding protein OpuCA AND Osmotically activated L-carnitine/choline ABC transporter, permease protein OpuCD AND Osmotically activated L-carnitine/choline ABC transporter, permease protein OpuCB) OR (L-carnitine ABC transporter, permease protein AND L-carnitine ABC transporter, ATP-binding protein AND Glycine betaine/carnitine/choline ABC transporter, permease protein AND L-carnitine ABC transporter, substrate-binding protein CaiX)
H2O [cytosol] + ATP [cytosol] + Choline sulfate [extracellular] => ADP [cytosol] + Phosphate [cytosol] + H+ [cytosol] + Choline sulfate [cytosol] (rxn05184; conditional)
  requires: Choline ABC transport system, ATP-binding protein OpuBA AND Osmotically activated L-carnitine/choline ABC transporter, substrate-binding protein OpuCC AND Osmotically activated L-carnitine/choline ABC transporter, ATP-binding protein OpuCA AND Osmotically activated L-carnitine/choline ABC transporter, permease protein OpuCB AND Osmotically activated L-carnitine/choline ABC transporter, permease protein OpuCD
H2O [cytosol] + ATP [cytosol] + crotonobetaine [extracellular] => ADP [cytosol] + Phosphate [cytosol] + H+ [cytosol] + crotonobetaine [cytosol] (rxn05192; conditional)
  requires: Glycine betaine ABC transport system, permease protein OpuAB AND Glycine betaine ABC transport system, glycine betaine-binding protein OpuAC AND Glycine betaine ABC transport system, ATP-binding protein OpuAA (EC 3.6.3.32)
H2O [cytosol] + ATP [cytosol] + Butyro-betaine [extracellular] => ADP [cytosol] + Phosphate [cytosol] + H+ [cytosol] + Butyro-betaine [cytosol] (rxn05193; conditional)
  requires: Glycine betaine ABC transport system, permease protein OpuAB AND Glycine betaine ABC transport system, glycine betaine-binding protein OpuAC AND Glycine betaine ABC transport system, ATP-binding protein OpuAA (EC 3.6.3.32)
L-Glutamine [extracellular] + Na+ [extracellular] <=> L-Glutamine [cytosol] + Na+ [cytosol] (rxn05216; conditional)
  requires: Sodium/glutamine symporter glnT
H2O [cytosol] + ATP [cytosol] + ARSENOBETAINE [extracellular] => ADP [cytosol] + Phosphate [cytosol] + H+ [cytosol] + ARSENOBETAINE [cytosol] (rxn05504; conditional)
  requires: Glycine betaine ABC transport system, permease protein OpuAB AND Glycine betaine ABC transport system, glycine betaine-binding protein OpuAC AND Glycine betaine ABC transport system, ATP-binding protein OpuAA (EC 3.6.3.32)
H+ [extracellular] + ARSENOBETAINE [extracellular] <=> H+ [cytosol] + ARSENOBETAINE [cytosol] (rxn05505; conditional)
  requires: Glycine betaine transporter OpuD